MNXR115964: holocytochrome-c synthase

Reaction: an apo-[c-type cytochrome] with reduced L-cysteine residues (MNXM167074) + heme b (MNXM249) = a c-type cytochrome (MNXM731581)
Mass and charge balanced.
Compounds:
- an apo-[c-type cytochrome] with reduced L-cysteine residues (MNXM167074; metacycM:Apocytochromes-c), C16H21N7O6S2*4, charge 0, SMILES [*]N[C@@H](CS)C(=O)N[C@@H]([*])C(=O)NC([*])C(=O)N[C@@H](CS)C(=O)N[C@@H](CC1=CNC=N1)C(=O)O[*]
- heme b (MNXM249; chebi:60344), C34H30FeN4O4, charge -2, SMILES C=CC1=C(C)C2=CC3=C(C=C)C(C)=C4C=C5C(C)=C(CCC(=O)[O-])C6=[N+]5[Fe-2]5(N7C(=CC1=[N+]25)C(C)=C(CCC(=O)[O-])C7=C6)N43
- a c-type cytochrome (MNXM731581; metacycM:Cytochromes-c), C50H51FeN11O10S2*4, charge -2, SMILES [*]N[C@H]1CSC(C)C2=C3C=C4C(C)=C(C5=[N+]4[Fe-2]46N7C(=C5)C(C)=C(CCC(=O)[O-])C7=CC5=[N+]4C(=CC(=C2C)N36)C(C)=C5CCC(=O)[O-])C(C)SC[C@@H](C(=O)N[C@@H](CC2=CNC=N2)C(=O)O[*])NC(=O)C([*])NC(=O)[C@H]([*])NC1=O
EC numbers: 4.4.1.17 (holocytochrome-c synthase)

The same reaction in each source database:
- MetaCyc HOLOCYTOCHROME-C-SYNTHASE-RXN: a c-type cytochrome <= protoheme + an apo-[c-type cytochrome] with reduced L-cysteine residues
